Category: Aquaporins
Organism: Homo sapiens
Source: scConnect, family

Members (12):
AQP1, AQP10, AQP11, AQP2, AQP3, AQP4, AQP5, AQP6, AQP7, AQP8, AQP9, MIP